TGFBR2: innate immunity interactions
Curated in InnateDB. Organism: Homo sapiens.

APP physically associates with TGFBR2 (physical association). protein array, PMID 21832049